Pathway: L-threonine biosynthesis
Organism: Bradyrhizobium diazoefficiens (strain JCM 10833 / BCRC 13528 / IAM 13628 / NBRC 14792 / USDA 110)

Class: Amino-acid biosynthesis

Sub-pathway: L-threonine from L-aspartate
Step 4 of 5: Homoserine kinase, gene thrB (blr1315), UniProt Q89UU4, EC 2.7.1.39
  L-homoserine + ATP = O-phospho-L-homoserine + ADP + H(+) [RHEA:13985]
  Evidence for the pathway: by sequence model
